Organism: Homo sapiens
Source: ICELLNET v2

Ligand -> receptor pairs (+ joins subunits):
EDN1 -> EDNRA (PMID 15629009, 8440682)
EDN2 -> EDNRA (PMID 15629009, 8440682)
EDN3 -> EDNRA (PMID 15629009, 8440682)
EDN1 -> EDNRB (PMID 15629009, 8440682)
EDN2 -> EDNRB (PMID 15629009, 8440682)
EDN3 -> EDNRB (PMID 15629009, 8440682)

Ligand-side genes: EDN1 (Endothelin-1); EDN2 (Endothelin-2); EDN3 (Endothelin-3)
Receptor genes: EDNRA (Endothelin-1 receptor); EDNRB (Endothelin receptor type B)

Signalling family: Vasoconstrictor peptide